yqzG
Bacillus subtilis 168, DBTBS 4.1

Genes
Genes Synonyms Direction Genome position Function COG ID
yqzG
+ 2555519..2555845

 

Operon evidence: upstream and downstream genes are on the opposite strand
Reference:

Promoters

Binding factor Regulation Location Absolute position Binding seq.(cis-element) Experimental evidence
SigF Promoter -36:+20 2555466..2555521 AAATGCATATCCCATTATTATTTGGTAATAATAAACAAAGAAAGGGTGACAGCATG Wang S, et al. (2006): AR, Race-PCR

Terminator

Terminator sequence Absolute position Position from stop codon Free energy [kcal/mol] Downstream of
AATAAGGTCCTCCATTTTTTGAAGGACCTTATTCGTTTATTTG
     >>>>>>>>>     <<<<<<<<<
2555846..2555868
1..23
-11.9
yqzG
